# JOSD2
Organism: Homo sapiens
Identifier: Q8TAC2
Protein name: Josephin-2

Regulation collected from pathway and interaction resources:
1. Binding partners, no direction known: AHCYL1 [HINT, HuRI, IntAct; PMID 19615732, 33961781, 32296183]

Intercellular roles and location: intracellular, transmembrane